Pathway figure: GPCR/scaffolding protein interactions involved in GPCR signaling pathways (individual examples are discussed in the text)
Paper: Minireview: Role of Intracellular Scaffolding Proteins in the Regulation of Endocrine G Protein-Coupled Receptor Signaling. Cornelia Walther, et al. Mol Endocrinol. 2015 Jun;29(6):814-830. PMC5414738, F1

Caption: Key proteins in the regulation of GPCR signaling are arrestins, PDZ proteins, and non-PDZ proteins, which all interact with the carboxyl terminal tail or the intracellular loops (mainly, but not exclusively, the third loop), respectively. Agonist activation of GPCRs leads to receptor phosphorylation which enables, yet is not always required, arrestin binding. A, Arrestin serves as adapter to link GPCRs to the endocytic machinery. Arrestin per se can also interact with multiple MAPKs and therefore is an important regulator of GPCR signaling. Furthermore, GPCR signaling from endosomes has been reported recently. B, The second group of proteins important for GPCR signaling is PDZ proteins. PDZ proteins have been shown to regulate various signaling pathways, such as the activation of ERK1/2, enhance or abolish the interaction with G proteins, hence modulating G protein-mediated signaling, facilitate the interaction with arrestin and PLC, and can activate Rho GTPase. The third group of scaffolding proteins that control GPCR signaling is the group of non-PDZ proteins. DAG, diacylglycerol. C, Non-PDZ proteins that interact with GPCRs have the ability to bind PDZ proteins but can also associate with PKA, Jak2 (to activate the Jak/STAT signaling pathway) and orchestrate Ras/Raf signaling cascades.
